TM2D1
Organism: Homo sapiens
Identifier: Q9BX74
Protein name: TM2 domain-containing protein 1

Regulation collected from pathway and interaction resources:
- FOXP3 (Forkhead box protein P3) regulates transcription of TM2D1 [HTRIdb; PMID 20554955]
- Binding partners, no direction known: APP [HINT, HPRD, Lit-BM-17; PMID 11278849]

Intercellular roles and location: intracellular, plasma membrane transmembrane, receptor, transmembrane